isoprenoid biosynthetic process (GO:0008299)
Organism: Schizosaccharomyces pombe
Type: Gene Ontology causal activity model
I got a bit confused around the dpo9/fps1 part. These 2 appear to be mutifunctional /and similar / but I don't know which does what
pombe does not synthesize geranyl diphosphate
Gene products: erg10, erg12, erg8, erg9, fps1, hcs1, hmg1, idi1, mvd1, ppe1, rer2, sds23, spo9

Activities in causal order:
1. acetyl-CoA C-acetyltransferase activity, enabled by erg10 [biological aspect of ancestor: GO_REF:0000033]
   occurs in: cytosol [PMID 16823372]
   part of: trans, trans-farnesyl diphosphate biosynthetic process [GO_REF:0000111]
   provides input for step 2 (hcs1 hydroxymethylglutaryl-CoA synthase activity) [biological aspect of ancestor: GO_REF:0000033]
2. hydroxymethylglutaryl-CoA synthase activity, enabled by hcs1 [biological aspect of ancestor, mutant phenotype: GO_REF:0000033, PMID 8750242]
   occurs in: cytosol [PMID 16823372]
   part of: trans, trans-farnesyl diphosphate biosynthetic process [GO_REF:0000033, PMID 8750242]
   provides input for step 5 (hmg1 hydroxymethylglutaryl-CoA reductase (NADPH) activity) [biological aspect of ancestor, mutant phenotype: GO_REF:0000033, PMID 8750242]
3. protein serine/threonine phosphatase inhibitor activity, enabled by sds23 [biological aspect of ancestor, direct assay: GO_REF:0000033, PMID 19371376]
   occurs in: cytosol [PMID 16819157]
   part of: positive regulation of isopentenyl diphosphate biosynthetic process, mevalonate pathway [PMID 21680738]
   directly negatively regulates (-) step 4 (ppe1 protein serine/threonine phosphatase activity) [direct assay: PMID 19371376]
4. protein serine/threonine phosphatase activity, enabled by ppe1 [biological aspect of ancestor: GO_REF:0000033]
   occurs in: cytosol [PMID 16823372]
   part of: negative regulation of isopentenyl diphosphate biosynthetic process, mevalonate pathway [PMID 21680738]
   is causally upstream of, negative effect (-) step 5 (hmg1 hydroxymethylglutaryl-CoA reductase (NADPH) activity) [biological aspect of ancestor: GO_REF:0000033]
5. hydroxymethylglutaryl-CoA reductase (NADPH) activity, enabled by hmg1 [direct assay: PMID 19041767, PMID 20576575, PMID 21680738]
   occurs in: endoplasmic reticulum membrane [GO_REF:0000033]
   part of: trans, trans-farnesyl diphosphate biosynthetic process [GO_REF:0000024]
   provides input for step 6 (erg12 mevalonate kinase activity) [direct assay: PMID 19041767, PMID 20576575, PMID 21680738]
6. mevalonate kinase activity, enabled by erg12 [biological aspect of ancestor: GO_REF:0000033]
   occurs in: cytosol [PMID 16823372]
   part of: trans, trans-farnesyl diphosphate biosynthetic process [GO_REF:0000111]
   provides input for step 7 (erg8 phosphomevalonate kinase activity) [biological aspect of ancestor: GO_REF:0000033]
7. phosphomevalonate kinase activity, enabled by erg8 [biological aspect of ancestor: GO_REF:0000033]
   occurs in: cytosol [PMID 16823372]
   part of: trans, trans-farnesyl diphosphate biosynthetic process [GO_REF:0000033]
   provides input for step 8 (mvd1 diphosphomevalonate decarboxylase activity) [biological aspect of ancestor: GO_REF:0000033]
8. diphosphomevalonate decarboxylase activity, enabled by mvd1 [biological aspect of ancestor: GO_REF:0000033]
   occurs in: cytosol [GO_REF:0000033, PMID 16823372]
   output: isopentenyl diphosphate (located in cytosol) [GO_REF:0000033]
   part of: trans, trans-farnesyl diphosphate biosynthetic process [GO_REF:0000033]
   provides input for step 9 (idi1 isopentenyl-diphosphate delta-isomerase activity) [biological aspect of ancestor: GO_REF:0000033]
9. isopentenyl-diphosphate delta-isomerase activity, enabled by idi1 [biological aspect of ancestor, direct assay: GO_REF:0000033, PMID 7744766]
   occurs in: cytosol [PMID 16823372]
   output: isopentenyl diphosphate(3-) (located in cytosol) [GO_REF:0000033, PMID 7744766]
   part of: trans, trans-farnesyl diphosphate biosynthetic process [GO_REF:0000024]
10. (2E,6E)-farnesyl diphosphate synthase activity, enabled by fps1 [biological aspect of ancestor, direct assay: GO_REF:0000033, PMID 17596513]
   input: isopentenyl diphosphate (located in cytosol); isopentenyl diphosphate(3-) (located in cytosol)
   occurs in: cytosol [PMID 16823372]
   part of: trans, trans-farnesyl diphosphate biosynthetic process [GO_REF:0000033]
11. (2E,6E)-farnesyl diphosphate synthase activity, enabled by spo9 [biological aspect of ancestor: GO_REF:0000033]
   isopentenyl diphosphate (located in cytosol) + isopentenyl diphosphate(3-) (located in cytosol) => 2-trans,6-trans-farnesyl diphosphate(3-) (located in cytosol)
   occurs in: cytosol [PMID 16823372]
   part of: trans, trans-farnesyl diphosphate biosynthetic process [GO_REF:0000033]
12. transmembrane transporter activity, enabled by protein
   2-trans,6-trans-farnesyl diphosphate(3-) (located in cytosol) => 2-trans,6-trans-farnesyl diphosphate(3-) (located in mitochondrial inner membrane) [GO_REF:0000033]
   occurs in: mitochondrial inner membrane
   part of: ubiquinone biosynthetic process
13. ditrans,polycis-polyprenyl diphosphate synthase [(2E,6E)-farnesyl diphosphate specific] activity, enabled by rer2 [biological aspect of ancestor, direct assay: GO_REF:0000033, PMID 25066056]
   2-trans,6-trans-farnesyl diphosphate(3-) (located in cytosol) => ditrans,polycis-polyprenyl diphosphate (located in cytoplasmic side of endoplasmic reticulum membrane) [GO_REF:0000033]
   occurs in: cytoplasmic side of endoplasmic reticulum membrane [GO_REF:0000111]
   part of: dolichyl monophosphate biosynthetic process [GO_REF:0000033, PMID 25066056]
14. squalene synthase [NAD(P)H] activity, enabled by erg9 [biological aspect of ancestor: GO_REF:0000033]
   2-trans,6-trans-farnesyl diphosphate(3-) (located in cytosol) => squalene (located in endoplasmic reticulum membrane) [GO_REF:0000033]
   occurs in: cytoplasmic side of endoplasmic reticulum membrane [GO_REF:0000111]
   part of: ergosterol biosynthetic process [GO_REF:0000033, PMID 8474436]